MNXR156200: CDP-ethanolamine: diacylglycerol ethanolamine phosphotransferase (22:6(4Z,7Z,10Z,13Z,16Z,19Z)/20:5(5Z,8Z,11Z,14Z,17Z))

Reaction: 1,2-Diacyl-sn-glycerol(22:6(4Z,7Z,10Z,13Z,16Z,19Z)/20:5(5Z,8Z,11Z,14Z,17Z)) + CDP-ethanolamine = Phosphatidylethanolamine(22:6(4Z,7Z,10Z,13Z,16Z,19Z)/20:5(5Z,8Z,11Z,14Z,17Z)) + CMP
Not balanced or not checked.
Compounds:
- 1,2-Diacyl-sn-glycerol(22:6(4Z,7Z,10Z,13Z,16Z,19Z)/20:5(5Z,8Z,11Z,14Z,17Z)) (MNXM1091585; biggM:12dgr226n3205n3)
- CDP-ethanolamine (MNXM1103456; chebi:57876), C11H19N4O11P2, charge -1, SMILES NC1=NC(=O)N([C@@H]2O[C@H](COP(=O)([O-])OP(=O)([O-])OCC[NH3+])[C@@H](O)[C@H]2O)C=C1
- Phosphatidylethanolamine(22:6(4Z,7Z,10Z,13Z,16Z,19Z)/20:5(5Z,8Z,11Z,14Z,17Z)) (MNXM1093920; biggM:pe226n3205n3)
- CMP (MNXM1103302; chebi:60377), C9H12N3O8P, charge -2, SMILES NC1=NC(=O)N([C@@H]2O[C@H](COP(=O)([O-])[O-])[C@@H](O)[C@H]2O)C=C1

The same reaction in each source database:
- BiGG ETHAPT_DHA_EPA_c (CDP-ethanolamine: diacylglycerol ethanolamine phosphotransferase (22:6(4Z,7Z,10Z,13Z,16Z,19Z)/20:5(5Z,8Z,11Z,14Z,17Z))): CMP C9H12N3O8P + H+ + Phosphatidylethanolamine(22:6(4Z,7Z,10Z,13Z,16Z,19Z)/20:5(5Z,8Z,11Z,14Z,17Z)) = CDPethanolamine C11H19N4O11P2 + 1,2-Diacyl-sn-glycerol(22:6(4Z,7Z,10Z,13Z,16Z,19Z)/20:5(5Z,8Z,11Z,14Z,17Z))
